Curated chemical-gene interactions, Comparative Toxicogenomics Database (part 31 of 41)
Organism: Mus musculus

- scutellarin inhibits the reaction [[[Streptozocin co-treated with the compound] affects cholesterol metabolic process] which results in increased abundance of Cholesterol], in Serum (PMID 34610774)
- scutellarin inhibits the reaction [[[Streptozocin co-treated with the compound] affects cholesterol metabolic process] which results in increased abundance of Cholesterol, LDL], in Serum (PMID 34610774)
- SR 48692 affects the reaction [[the compound affects cholesterol metabolic process] which results in increased abundance of Cholesterol], in Plasma (PMID 37952698)
- SR 48692 affects the reaction [[the compound affects cholesterol metabolic process] which results in increased abundance of Cholesterol, LDL], in Plasma (PMID 37952698)
- SR 48692 inhibits the reaction [[the compound affects cholesterol metabolic process] which results in decreased abundance of Cholesterol, HDL], in Plasma (PMID 37952698)
- [Streptozocin co-treated with the compound] affects cholesterol metabolic process, in Serum (PMID 32410268, 33484791, 34610774)
- [[Streptozocin co-treated with the compound] affects cholesterol metabolic process] which results in decreased abundance of Cholesterol, HDL, in Serum (PMID 33484791, 34610774, 37337224)
- [[Streptozocin co-treated with the compound] affects cholesterol metabolic process] which results in increased abundance of Cholesterol, in Serum (PMID 32410268, 33484791, 34610774)
- [[Streptozocin co-treated with the compound] affects cholesterol metabolic process] which results in increased abundance of Cholesterol, HDL, in Serum (PMID 32410268, 39265716)
- [[Streptozocin co-treated with the compound] affects cholesterol metabolic process] which results in increased abundance of Cholesterol, LDL, in Serum (PMID 33484791, 34610774, 37337224)
- [Streptozocin co-treated with the compound co-treated with omaveloxolone] affects cholesterol metabolic process, in Serum (PMID 32410268)
- [[Streptozocin co-treated with the compound co-treated with omaveloxolone] affects cholesterol metabolic process] which results in increased abundance of Cholesterol, LDL, in Serum (PMID 32410268)
- [Streptozocin co-treated with the compound co-treated with omaveloxolone analog] affects cholesterol metabolic process, in Serum (PMID 32410268)
- [[Streptozocin co-treated with the compound co-treated with omaveloxolone analog] affects cholesterol metabolic process] which results in increased abundance of Cholesterol, LDL, in Serum (PMID 32410268)
- tianhuang inhibits the reaction [[[Streptozocin co-treated with the compound] affects cholesterol metabolic process] which results in decreased abundance of Cholesterol, HDL], in Serum (PMID 37337224)
- tianhuang inhibits the reaction [[[Streptozocin co-treated with the compound] affects cholesterol metabolic process] which results in increased abundance of Cholesterol], in Serum (PMID 37337224)
- trelagliptin inhibits the reaction [[the compound affects cholesterol metabolic process] which results in decreased abundance of Cholesterol, LDL], in Plasma (PMID 33421258)
- trelagliptin inhibits the reaction [[the compound affects cholesterol metabolic process] which results in increased abundance of Cholesterol], in Plasma (PMID 33421258)
- trelagliptin inhibits the reaction [[the compound affects cholesterol metabolic process] which results in increased abundance of Cholesterol, HDL], in Plasma (PMID 33421258)
- the compound affects cholesterol transport, in Serum (PMID 35390440)
- [the compound affects cholesterol transport] which results in decreased abundance of Cholesterol, HDL, in Serum (PMID 35390440)
- [the compound affects cholesterol transport] which results in increased abundance of Cholesterol, LDL, in Serum (PMID 35390440)
- tectorigenin inhibits the reaction [the compound affects cholesterol transport], in Serum (PMID 35390440)
- tectorigenin inhibits the reaction [[the compound affects cholesterol transport] which results in decreased abundance of Cholesterol, HDL], in Serum (PMID 35390440)
- tectorigenin inhibits the reaction [[the compound affects cholesterol transport] which results in increased abundance of Cholesterol, LDL], in Serum (PMID 35390440)
- [the compound co-treated with 2,2',4,4'-tetrabromodiphenyl ether] results in increased choline biosynthetic process, in Feces (PMID 29523931)
- [the compound results in increased negative regulation of hydrolase activity] which results in decreased cholinesterase activity, in Plasma (PMID 29097212)
- the compound results in decreased circadian regulation of gene expression, in Liver (PMID 25640840)
- [the compound results in decreased circadian regulation of gene expression] which affects the expression of ACACA mRNA, in Liver (PMID 25640840)
- [the compound results in decreased circadian regulation of gene expression] which affects the expression of BMAL1 mRNA, in Liver (PMID 25640840)
- [the compound results in decreased circadian regulation of gene expression] which affects the expression of CLOCK mRNA, in Liver (PMID 25640840)
- [the compound results in decreased circadian regulation of gene expression] which affects the expression of FAS mRNA, in Liver (PMID 25640840)
- [the compound results in decreased circadian regulation of gene expression] which affects the expression of PER2 mRNA, in Liver (PMID 25640840)
- [the compound results in decreased circadian regulation of gene expression] which affects the expression of PPARA mRNA, in Liver (PMID 25640840)
- [the compound results in decreased circadian regulation of gene expression] which affects the expression of SIRT1 mRNA, in Liver (PMID 25640840)
- [the compound results in decreased circadian regulation of gene expression] which affects the expression of SREBF1 mRNA, in Liver (PMID 25640840)
- Resveratrol inhibits the reaction [the compound results in decreased circadian regulation of gene expression], in Liver (PMID 25640840)
- Resveratrol inhibits the reaction [[the compound results in decreased circadian regulation of gene expression] which affects the expression of ACACA mRNA], in Liver (PMID 25640840)
- Resveratrol inhibits the reaction [[the compound results in decreased circadian regulation of gene expression] which affects the expression of BMAL1 mRNA], in Liver (PMID 25640840)
- Resveratrol inhibits the reaction [[the compound results in decreased circadian regulation of gene expression] which affects the expression of CLOCK mRNA], in Liver (PMID 25640840)
- Resveratrol inhibits the reaction [[the compound results in decreased circadian regulation of gene expression] which affects the expression of FAS mRNA], in Liver (PMID 25640840)
- Resveratrol inhibits the reaction [[the compound results in decreased circadian regulation of gene expression] which affects the expression of PER2 mRNA], in Liver (PMID 25640840)
- Resveratrol inhibits the reaction [[the compound results in decreased circadian regulation of gene expression] which affects the expression of PPARA mRNA], in Liver (PMID 25640840)
- Resveratrol inhibits the reaction [[the compound results in decreased circadian regulation of gene expression] which affects the expression of SIRT1 mRNA], in Liver (PMID 25640840)
- Resveratrol inhibits the reaction [[the compound results in decreased circadian regulation of gene expression] which affects the expression of SREBF1 mRNA], in Liver (PMID 25640840)
- celastrol inhibits the reaction [[the compound affects coenzyme A metabolic process] which results in decreased abundance of Acetyl Coenzyme A], in Quadriceps Muscle (PMID 35679966)
- the compound affects coenzyme A metabolic process, in Quadriceps Muscle (PMID 35679966)
- [the compound affects coenzyme A metabolic process] which results in decreased abundance of Acetyl Coenzyme A, in Quadriceps Muscle (PMID 35679966)
- [the compound affects coenzyme A metabolic process] which results in decreased abundance of succinyl-coenzyme A, in Quadriceps Muscle (PMID 35679966)
- [Ethanol co-treated with the compound] results in decreased cognition, in Brain (PMID 35863473)
- [APOE protein affects the susceptibility to the compound] which affects collagen biosynthetic process, in Aorta (PMID 38237221)
- Arsenic Trioxide affects the reaction [[APOE protein affects the susceptibility to the compound] which affects collagen biosynthetic process], in Aorta (PMID 38237221)
- [[Cadmium Chloride results in increased abundance of Cadmium] which co-treated with the compound] results in increased collagen biosynthetic process, in Heart (PMID 30912652)
- the compound affects collagen biosynthetic process, in Heart (PMID 26240151)
- the compound results in increased collagen biosynthetic process, in Aorta, Tunica Media (PMID 27370414)
- the compound results in increased collagen biosynthetic process, in Kidney (PMID 31238026)
- [sodium arsenite results in increased abundance of Arsenic] promotes the reaction [the compound results in increased collagen biosynthetic process], in Kidney (PMID 31238026)
- [[sodium arsenite results in increased abundance of Arsenic] which co-treated with the compound] results in increased collagen biosynthetic process, in Kidney (PMID 31238026)
- Zinc inhibits the reaction [the compound results in increased collagen biosynthetic process], in Aorta, Tunica Media (PMID 27370414)
- bisphenol A promotes the reaction [the compound results in increased collagen fibril organization], in Liver (PMID 33265944)
- bisphenol A promotes the reaction [[the compound results in increased collagen fibril organization] which results in increased expression of COL1A1 mRNA], in Liver (PMID 33265944)
- bisphenol A promotes the reaction [[the compound results in increased collagen fibril organization] which results in increased expression of COL3A1 mRNA], in Liver (PMID 33265944)
- bisphenol A promotes the reaction [[the compound results in increased collagen fibril organization] which results in increased expression of TGFB1 mRNA], in Liver (PMID 33265944)
- the compound affects the reaction [SIRT6 protein affects collagen fibril organization], in Heart (PMID 35798905)
- [the compound co-treated with Cadmium] results in increased collagen fibril organization, in Heart (PMID 34875320)
- [the compound co-treated with Cholesterol, Dietary co-treated with Dietary Sucrose co-treated with Fructose co-treated with Ethanol] results in increased collagen fibril organization, in Hepatocytes (PMID 37271273)
- [the compound co-treated with Cholesterol, Dietary co-treated with Dietary Sucrose co-treated with Fructose] results in increased collagen fibril organization, in Hepatocytes (PMID 37271273)
- [the compound co-treated with Streptozocin] results in increased collagen fibril organization, in Kidney (PMID 38483099, 39265716)
- the compound results in increased collagen fibril organization, in Kidney (PMID 31454063)
- the compound results in increased collagen fibril organization, in Liver (PMID 33265944, 33779332, 36828244)
- [the compound results in increased collagen fibril organization] which results in increased expression of COL1A1 mRNA, in Liver (PMID 33265944)
- [the compound results in increased collagen fibril organization] which results in increased expression of COL3A1 mRNA, in Liver (PMID 33265944)
- [the compound results in increased collagen fibril organization] which results in increased expression of TGFB1 mRNA, in Liver (PMID 33265944)
- lac dye inhibits the reaction [the compound results in increased collagen fibril organization], in Liver (PMID 36828244)
- MRI-1867 inhibits the reaction [the compound results in increased collagen fibril organization], in Kidney (PMID 31454063)
- MRTFA protein affects the reaction [the compound results in increased collagen fibril organization], in Liver (PMID 33779332)
- omaveloxolone analog inhibits the reaction [[Streptozocin co-treated with the compound] results in increased collagen fibril organization], in Liver (PMID 32410268)
- omaveloxolone inhibits the reaction [[Streptozocin co-treated with the compound] results in increased collagen fibril organization], in Liver (PMID 32410268)
- [propiconazole affects the susceptibility to the compound] which affects collagen fibril organization, in Liver (PMID 39718591)
- [Streptozocin co-treated with the compound] results in increased collagen fibril organization, in Liver (PMID 32410268)
- TERT protein inhibits the reaction [[the compound co-treated with Streptozocin] results in increased collagen fibril organization], in Kidney (PMID 39265716)
- [the compound affects response to 5-fluorouracil] which results in decreased common myeloid progenitor cell proliferation, in Bone Marrow (PMID 29305999)
- the compound results in increased common myeloid progenitor cell proliferation, in Bone Marrow (PMID 29305999)
- the compound affects creatine metabolic process, in Serum (PMID 33070067)
- [the compound affects creatine metabolic process] which results in decreased abundance of Creatine, in Serum (PMID 33070067)
- bergenin inhibits the reaction [[Streptozocin co-treated with the compound] affects creatinine metabolic process], in Blood, Serum (PMID 37482253)
- the compound affects creatinine metabolic process, in Serum (PMID 39265716)
- the compound affects creatinine metabolic process, in Urine (PMID 31454063)
- [the compound affects creatinine metabolic process] which results in increased abundance of Creatinine, in Serum (PMID 39265716)
- [the compound affects creatinine metabolic process] which results in increased abundance of Creatinine, in Urine (PMID 31454063)
- [the compound co-treated with Streptozocin] affects creatinine metabolic process, in Serum (PMID 38483099)
- [[the compound co-treated with Streptozocin] affects creatinine metabolic process] which results in increased abundance of Creatinine, in Serum (PMID 38483099)
- [the compound co-treated with Streptozocin] results in decreased creatinine metabolic process, in Plasma (PMID 29988851)
- [[the compound co-treated with Streptozocin] results in decreased creatinine metabolic process] which results in increased abundance of Creatinine, in Plasma (PMID 29988851)
- the compound results in decreased creatinine metabolic process, in Plasma (PMID 29988851)
- [the compound results in decreased creatinine metabolic process] which results in increased abundance of Creatinine, in Plasma (PMID 29988851)
- Glucagon analog inhibits the reaction [[the compound co-treated with Streptozocin] results in decreased creatinine metabolic process], in Plasma (PMID 29988851)
- Glucagon analog inhibits the reaction [[[the compound co-treated with Streptozocin] results in decreased creatinine metabolic process] which results in increased abundance of Creatinine], in Plasma (PMID 29988851)
- Glucagon analog inhibits the reaction [the compound results in decreased creatinine metabolic process], in Plasma (PMID 29988851)
- Glucagon analog inhibits the reaction [[the compound results in decreased creatinine metabolic process] which results in increased abundance of Creatinine], in Plasma (PMID 29988851)
- MRI-1867 inhibits the reaction [[the compound affects creatinine metabolic process] which results in increased abundance of Creatinine], in Urine (PMID 31454063)
- [Streptozocin co-treated with the compound] affects creatinine metabolic process, in Serum (PMID 39265716)
- [Streptozocin co-treated with the compound] affects creatinine metabolic process, in Blood, Serum (PMID 37482253)
- [[Streptozocin co-treated with the compound] affects creatinine metabolic process] which results in increased abundance of Creatinine, in Serum (PMID 39265716)
- celastrol inhibits the reaction [the compound results in decreased cytochrome-c oxidase activity], in Quadriceps Muscle, Mitochondria (PMID 35679966)
- the compound results in decreased cytochrome-c oxidase activity, in Quadriceps Muscle, Mitochondria (PMID 35679966)
- [Streptozocin co-treated with the compound] results in decreased cytochrome-c oxidase activity, in Kidney, Mitochondria (PMID 39265716)
- TERT protein inhibits the reaction [[Streptozocin co-treated with the compound] results in decreased cytochrome-c oxidase activity], in Kidney, Mitochondria (PMID 39265716)
- Acetylcysteine inhibits the reaction [[[bisphenol A co-treated with the compound co-treated with Cholesterol co-treated with Cholic Acid] affects deoxyguanosine biosynthetic process] which results in increased abundance of 8-Hydroxy-2'-Deoxyguanosine], in Liver (PMID 35622622)
- [[bisphenol A co-treated with the compound co-treated with Cholesterol co-treated with Cholic Acid] affects deoxyguanosine biosynthetic process] which results in increased abundance of 8-Hydroxy-2'-Deoxyguanosine, in Liver (PMID 35622622)
- Cadmium promotes the reaction [[the compound results in increased detection of oxidative stress] which results in increased abundance of 3-nitrotyrosine], in Heart (PMID 34875320)
- Cadmium promotes the reaction [[the compound results in increased detection of oxidative stress] which results in increased abundance of Malondialdehyde], in Heart (PMID 34875320)
- [the compound affects the susceptibility to SIRT6 protein] which affects detection of oxidative stress, in Heart (PMID 35798905)
- [[the compound affects the susceptibility to SIRT6 protein] which affects detection of oxidative stress] which affects the abundance of 8-Hydroxy-2'-Deoxyguanosine, in Heart (PMID 35798905)
- the compound promotes the reaction [Acrylamide results in increased detection of oxidative stress], in Epididymis, Spermatozoa (PMID 20158387)
- the compound promotes the reaction [Acrylamide results in increased detection of oxidative stress], in Epididymis (PMID 20158387)
- the compound results in increased detection of oxidative stress, in Colon, Myenteric Plexus, Neurons (PMID 27288421)
- the compound results in increased detection of oxidative stress, in Liver (PMID 32759940, 36828244)
- the compound results in increased detection of oxidative stress, in Heart (PMID 34875320)
- the compound results in increased detection of oxidative stress, in Intestines (PMID 39921560)
- [the compound results in increased detection of oxidative stress] which results in decreased abundance of Glutathione, in Liver (PMID 32759940, 36828244)
- [the compound results in increased detection of oxidative stress] which results in increased abundance of 3-nitrotyrosine, in Heart (PMID 34875320)
- [the compound results in increased detection of oxidative stress] which results in increased abundance of 4-hydroxy-2-nonenal, in Testis (PMID 34998821)
- [the compound results in increased detection of oxidative stress] which results in increased abundance of Malondialdehyde, in Liver (PMID 32759940, 36828244)
- [the compound results in increased detection of oxidative stress] which results in increased abundance of Malondialdehyde, in Heart (PMID 34875320)
- [the compound results in increased detection of oxidative stress] which results in increased abundance of Malondialdehyde, in Intestines (PMID 39921560)
- [the compound results in increased detection of oxidative stress] which results in increased abundance of Reactive Oxygen Species, in Liver (PMID 32759940)
- ginsenoside Rg3 inhibits the reaction [[[Streptozocin co-treated with the compound] results in increased detection of oxidative stress] which results in increased abundance of Malondialdehyde], in Serum (PMID 39579577)
- lac dye inhibits the reaction [[the compound results in increased detection of oxidative stress] which results in decreased abundance of Glutathione], in Liver (PMID 36828244)
- lac dye inhibits the reaction [[the compound results in increased detection of oxidative stress] which results in increased abundance of Malondialdehyde], in Liver (PMID 36828244)
- neohesperidin inhibits the reaction [[the compound results in increased detection of oxidative stress] which results in decreased abundance of Glutathione], in Liver (PMID 32759940)
- neohesperidin inhibits the reaction [[the compound results in increased detection of oxidative stress] which results in increased abundance of Malondialdehyde], in Liver (PMID 32759940)
- neohesperidin inhibits the reaction [[the compound results in increased detection of oxidative stress] which results in increased abundance of Reactive Oxygen Species], in Liver (PMID 32759940)
- scutellarin inhibits the reaction [[Streptozocin co-treated with the compound] results in increased detection of oxidative stress], in Heart (PMID 34610774)
- scutellarin inhibits the reaction [[[Streptozocin co-treated with the compound] results in increased detection of oxidative stress] which results in increased abundance of Malondialdehyde], in Heart (PMID 34610774)
- scutellarin inhibits the reaction [[[Streptozocin co-treated with the compound] results in increased detection of oxidative stress] which results in increased protein oxidation], in Heart (PMID 34610774)
- [Streptozocin co-treated with the compound] results in increased detection of oxidative stress, in Heart (PMID 34610774)
- [Streptozocin co-treated with the compound] results in increased detection of oxidative stress, in Serum (PMID 39579577)
- [[Streptozocin co-treated with the compound] results in increased detection of oxidative stress] which results in increased abundance of Malondialdehyde, in Heart (PMID 34610774)
- [[Streptozocin co-treated with the compound] results in increased detection of oxidative stress] which results in increased abundance of Malondialdehyde, in Serum (PMID 39579577)
- [[Streptozocin co-treated with the compound] results in increased detection of oxidative stress] which results in increased protein oxidation, in Heart (PMID 34610774)
- celastrol inhibits the reaction [[the compound affects dicarboxylic acid metabolic process] which results in decreased abundance of fumaric acid], in Quadriceps Muscle (PMID 35679966)
- celastrol inhibits the reaction [[the compound affects dicarboxylic acid metabolic process] which results in decreased abundance of Ketoglutaric Acids], in Quadriceps Muscle (PMID 35679966)
- celastrol inhibits the reaction [[the compound affects dicarboxylic acid metabolic process] which results in increased abundance of Succinic Acid], in Quadriceps Muscle (PMID 35679966)
- the compound affects dicarboxylic acid metabolic process, in Quadriceps Muscle (PMID 35679966)
- [the compound affects dicarboxylic acid metabolic process] which results in decreased abundance of fumaric acid, in Quadriceps Muscle (PMID 35679966)
- [the compound affects dicarboxylic acid metabolic process] which results in decreased abundance of Ketoglutaric Acids, in Quadriceps Muscle (PMID 35679966)
- [the compound affects dicarboxylic acid metabolic process] which results in increased abundance of Succinic Acid, in Quadriceps Muscle (PMID 35679966)
- the compound results in increased DNA biosynthetic process, in Liver, Hepatocytes (PMID 30120929)
- the compound affects DNA methylation involved in embryo development, in Zygote (PMID 29459681)
- the compound affects DNA methylation on cytosine, in Adipose Tissue (PMID 29986310)
- Folic Acid affects the reaction [the compound affects DNA methylation on cytosine], in Adipose Tissue (PMID 29986310)
- [[Streptozocin co-treated with the compound] results in increased methylation of AHCY gene] which results in decreased DNA methylation on cytosine, in Liver (PMID 29127188)
- [APOE protein affects the susceptibility to the compound] which affects DNA-methyltransferase activity, in Aorta (PMID 28475147)
- Folic Acid affects the reaction [[APOE protein affects the susceptibility to the compound] which affects DNA-methyltransferase activity], in Aorta (PMID 28475147)
- the compound promotes the reaction [perfluorooctanoic acid results in increased DNA synthesis involved in DNA replication], in Liver, Hepatocytes (PMID 30711707)
- the compound results in increased DNA synthesis involved in DNA replication, in Liver, Hepatocytes (PMID 30711707)
- Arsenic promotes the reaction [the compound affects drinking behavior] (PMID 29741077)
- the compound affects drinking behavior (PMID 29741077, 29755549)
- [the compound co-treated with Cadmium] affects drinking behavior (PMID 34998821)
- the compound promotes the reaction [sodium arsenite affects drinking behavior] (PMID 29755549)
- the compound results in decreased drinking behavior (PMID 28593471)
- [sodium arsenite co-treated with the compound] results in decreased drinking behavior (PMID 28593471)
- sodium arsenite promotes the reaction [the compound affects drinking behavior] (PMID 29755549)
- [Streptozocin co-treated with the compound] results in increased drinking behavior (PMID 29526571)
- the compound results in increased eating behavior (PMID 36687627)
- lorcaserin inhibits the reaction [the compound results in increased eating behavior] (PMID 36687627)
- Phentermine inhibits the reaction [the compound results in increased eating behavior] (PMID 36687627)
- the compound affects endothelial cell morphogenesis, in Liver, Capillaries, Endothelial Cells, Cells, Cultured (PMID 30809151)
- the compound affects energy homeostasis, in Tissues (PMID 26397111)
- the compound results in decreased energy homeostasis, in Feces (PMID 35390440)
- the compound affects epigenetic regulation of gene expression, in Zygote (PMID 29459681)
- DPPA3 protein inhibits the reaction [the compound affects epigenetic regulation of gene expression], in Oocytes (PMID 29459681)
- [Genistein co-treated with the compound] results in increased estradiol secretion, in Serum (PMID 31747621)
- [Benzo(a)pyrene co-treated with the compound] affects estrogen biosynthetic process, in Serum (PMID 31730885)
- [[Benzo(a)pyrene co-treated with the compound] affects estrogen biosynthetic process] which results in decreased abundance of Estradiol, in Serum (PMID 31730885)
- the compound affects estrous cycle phase (PMID 31747621)
- [the compound affects estrous cycle phase] which results in increased estrus (PMID 31747621)
- [Genistein co-treated with the compound] affects estrous cycle phase (PMID 31747621)
- [[Genistein co-treated with the compound] affects estrous cycle phase] which results in increased estrus (PMID 31747621)
- bisphenol A promotes the reaction [the compound results in increased fat cell differentiation], in Adipose Tissue, White (PMID 33254826)
- the compound promotes the reaction [perfluorohexanesulfonic acid results in increased fat cell differentiation], in Bone Marrow (PMID 39111555)
- the compound results in increased fat cell differentiation, in Adipose Tissue, White (PMID 33254826)
- the compound results in increased fat cell differentiation, in Bone Marrow (PMID 39111555)
- perfluorohexanesulfonic acid promotes the reaction [the compound results in increased fat cell differentiation], in Bone Marrow (PMID 39111555)
- [bisphenol A co-treated with Tetrachlorodibenzodioxin co-treated with 2,4,5,2',4',5'-hexachlorobiphenyl co-treated with Diethylhexyl Phthalate] inhibits the reaction [[the compound co-treated with Sucrose] results in increased fat cell proliferation], in Subcutaneous Fat (PMID 25909471)
- [bisphenol A co-treated with Tetrachlorodibenzodioxin co-treated with 2,4,5,2',4',5'-hexachlorobiphenyl co-treated with Diethylhexyl Phthalate] inhibits the reaction [[the compound co-treated with Sucrose] results in increased fat cell proliferation], in Intra-Abdominal Fat (PMID 25909471)
- bisphenol A promotes the reaction [the compound results in increased fat cell proliferation] (PMID 33265944)
- [the compound co-treated with Sucrose] results in increased fat cell proliferation, in Subcutaneous Fat (PMID 25909471)
- [the compound co-treated with Sucrose] results in increased fat cell proliferation, in Intra-Abdominal Fat (PMID 25909471)
- the compound results in increased fat cell proliferation (PMID 33265944)
- the compound results in increased fat cell proliferation, in Tibia, Bone Marrow, Adipocytes (PMID 34378824)
- the compound results in increased fat cell proliferation, in Epididymis, Adipose Tissue (PMID 32759940)
- [Dietary Sucrose co-treated with the compound] results in increased fat cell proliferation, in Adipose Tissue (PMID 32784060)
- [the compound affects the susceptibility to Tetrachlorodibenzodioxin] which results in decreased fat pad development, in Adipose Tissue (PMID 28774668)
- [the compound affects the susceptibility to Tetrachlorodibenzodioxin] which results in increased fat pad development, in Adipose Tissue (PMID 28774668)
- the compound results in increased fat pad development, in Epididymis (PMID 31299271)
- the compound results in increased fat pad development, in Intra-Abdominal Fat (PMID 35390440)
- the compound results in increased fat pad development, in Peritoneum (PMID 31299271)
- the compound results in increased fat pad development, in Gonads, Adipose Tissue (PMID 31408376)
- IFNA2 protein alternative form inhibits the reaction [the compound results in increased fat pad development], in Peritoneum (PMID 31299271)
- IFNA2 protein alternative form inhibits the reaction [the compound results in increased fat pad development], in Epididymis (PMID 31299271)
- [Rifampin affects the susceptibility to the compound] which results in decreased fat pad development, in Gonads, Abdominal Fat (PMID 33412187)
- tectorigenin inhibits the reaction [the compound results in increased fat pad development], in Intra-Abdominal Fat (PMID 35390440)
- the compound results in increased fatty acid beta-oxidation, in Liver (PMID 29653099)

Compound: Dietary Fats (MeSH D004041)
